Organism: Ralstonia eutropha JMP134
Source: RegPrecise 3
Regulator type: RNA regulatory element
Size: 2 genes in 1 operons
Method: comparative genomics reconstruction; positions are relative to the first gene's start codon

Regulated operons:
- ucaA-ucaB. Element: CGCCGCGGGACGACC... at -72 (score 37.8). Genes: ucaA (Reut_B4883): Urea carboxylase (EC 6.3.4.6); ucaB (Reut_B4882): Allophanate hydrolase (EC 3.5.1.54).

Regulon: mini-ykkC regulon
Biological process: Multidrug resistance
Regulator family: RF01068
Regulog: mini-ykkC - Ralstonia
